Tie2 Signaling
Signed pathway graph from Reactome. Organism: Homo sapiens.

ATP activates or gives rise to (+) Phosphorylated Tie2 in Tie2/Akt dimer; ADP
GTP activates or gives rise to (+) p21 RAS:GTP; GDP
p21 RAS:GDP activates or gives rise to (+) p21 RAS:GTP; GDP
Complex of Tie2:Ang-1 is a complex of ANGPT1, UniProt:Q02763 TEK subunit 23 1124 23-1124
Complex of Tie2:Ang-1 activates or gives rise to (+) ADP
Tie2/Ang1 dimer is a complex of Complex of Tie2:Ang-1
Tie2/Ang1 dimer activates or gives rise to (+) Phosphorylated Tie2 in Tie2/Akt dimer; ADP
Complex of Tie2:Ang2 is a complex of ANGPT2, UniProt:Q02763 TEK subunit 23 1124 23-1124
Tie2 and Ang4 complex is a complex of UniProt:Q02763 TEK subunit 23 1124 23-1124, ANGPT4
Tie2 and Dok-2 complex is a complex of pTie2:Ang-1, DOK2
Tie2 and Grb14 complex is a complex of pTie2:Ang-1, GRB14
Tie2:Grb7 complex is a complex of GRB7, pTie2:Ang-1
p85 bound to Tie2 is a complex of pTie2:Ang-1, PI3K
pTie2:SHC1 complex is a complex of SHC1, pTie2:Ang-1
Grb2 bound to Tie2 is a complex of pTie2:Ang-1, UniProt:P62993-1 GRB2
SOS-1 bound to Tie2:Grb2 is a complex of SOS1, Grb2 bound to Tie2
SOS-1 bound to Tie2:Grb2 activates or gives rise to (+) GDP
pTie2 and SHP2 complex is a complex of UniProt:Q06124 PTPN11 subunit 1 597 1-597, pTie2:Ang-1

Genes (11): ANGPT1, ANGPT2, ANGPT4, DOK2, GRB14, GRB2, GRB7, PTPN11, SHC1, SOS1, TEK